# TP53BP2
Type: protein
Organism: Homo sapiens
Identifier: Q13625
Protein name: Apoptosis-stimulating of p53 protein 2

Curated causal relations that act on it:
- MAPK1 (Mitogen-activated protein kinase 1) up-regulates the activity of TP53BP2 by phosphorylation at Ser827 (NSDMPAPsPGLDYEP).
  Evidence (PMID 24312625; in vitro): Hence ASPP2 can be phosphorylated at serine 827 by MAPK1 in vitro. Phosphorylation of ASPP2 by MAPK is required for RAS-induced increased binding to p53 and increased transactivation of pro-apoptotic genes.